# hsa-miR-573

Organism: Homo sapiens
Source: miRTarBase
Content: experimentally tested microRNA to target interactions; genes are those of the organism named

Repressed targets with strong evidence (5):
- ARHGAP26 (Rho GTPase activating protein 26): Luciferase reporter assay; PMID 24067935
- BAX (BCL2 associated X, apoptosis regulator): Luciferase reporter assay, Microarray, qRT-PCR; PMID 33413477
- FGFR1 (fibroblast growth factor receptor 1): Luciferase reporter assay, qRT-PCR, Western blot; PMID 26451614
- MCAM (melanoma cell adhesion molecule): Luciferase reporter assay, Western blot (site AUCACUUCAG); PMID 23670160
- TSPAN1 (tetraspanin 1): Flow, Immunohistochemistry, Luciferase reporter assay, qRT-PCR, Western blot (site UGGAUGUGUAGAAGGCACUUCAA, UGGAUGUGUAGAAGGUACCGCUA); PMID 26054975

Weak evidence from HITS-CLIP, PMID 19536157 (5):
ANKRD6, MOGAT1, FKTN, C3orf18, MED8

Weak evidence from HITS-CLIP, PMID 23313552 (2):
- ARID5B (AT-rich interaction domain 5B)
- RABGEF1 (RAB guanine nucleotide exchange factor 1)

Weak evidence from HITS-CLIP, PMID 23824327 (9):
- MARK1 (microtubule affinity regulating kinase 1)
- ZNF106 (zinc finger protein 106)
- FBXL4 (F-box and leucine rich repeat protein 4)
- MYO5A (myosin VA)
- KAT6B (lysine acetyltransferase 6B)
- MAPKAPK5 (MAPK activated protein kinase 5)
- RAB13 (RAB13, member RAS oncogene family)
- PCP4L1 (Purkinje cell protein 4 like 1)
- PITPNB (phosphatidylinositol transfer protein beta)

Weak evidence from HITS-CLIP, PMID 27418678 (3):
- LDHA (lactate dehydrogenase A)
- GLRA2 (glycine receptor alpha 2)
- CNTF (ciliary neurotrophic factor)

Weak evidence from PAR-CLIP, PMID 20371350 (10):
DCAF7, E2F3, GLO1, HIPK1, HNRNPA0, RBM23, RMI2, SOX4, SYT9, ZNF322P1

Weak evidence from PAR-CLIP, PMID 21572407 (13):
- ARL8A (ARF like GTPase 8A)
- CTSE (cathepsin E)
- DCTPP1 (dCTP pyrophosphatase 1)
- ENPP4 (ectonucleotide pyrophosphatase/phosphodiesterase 4)
- FANCM (FA complementation group M)
- FICD (FIC domain protein adenylyltransferase)
- GLCE (glucuronic acid epimerase)
- PKN2 (protein kinase N2)
- SGO1 (shugoshin 1)
- SIPA1L2 (signal induced proliferation associated 1 like 2)
- STAM (signal transducing adaptor molecule)
- TXLNA (taxilin alpha)
- ZNF460 (zinc finger protein 460)

Weak evidence from PAR-CLIP, PMID 22012620 (11):
- PDIK1L (PDLIM1 interacting kinase 1 like)
- PLEKHB2 (pleckstrin homology domain containing B2)
- PIWIL2 (piwi like RNA-mediated gene silencing 2)
- EIF6 (eukaryotic translation initiation factor 6)
- TBCEL (tubulin folding cofactor E like)
- RAB32 (RAB32, member RAS oncogene family)
- BTBD1 (BTB domain containing 1)
- RAG1 (recombination activating 1)
- ADARB2 (adenosine deaminase RNA specific B2 (inactive))
- FOXH1 (forkhead box H1)
- PEX13 (peroxisomal biogenesis factor 13)

Weak evidence from PAR-CLIP, PMID 22100165 (27):
- ADM (adrenomedullin)
- BMPR1A (bone morphogenetic protein receptor type 1A)
- BRCC3 (BRCA1/BRCA2-containing complex subunit 3)
- CANX (calnexin)
- CD200R1 (CD200 receptor 1)
- CLCN3 (Cl-/H+ antiporter 3)
- DR1 (down-regulator of transcription 1)
- EHD3 (EH domain containing 3)
- EPOP (elongin BC and polycomb repressive complex 2 associated protein)
- GPR107 (G protein-coupled receptor 107)
- HS3ST1 (heparan sulfate-glucosamine 3-sulfotransferase 1)
- OAS2 (2'-5'-oligoadenylate synthetase 2)
- OR2D2 (olfactory receptor family 2 subfamily D member 2)
- PGGT1B (protein geranylgeranyltransferase type I subunit beta)
- PLCG1 (phospholipase C gamma 1)
- PLXDC2 (plexin domain containing 2)
- PSG11 (pregnancy specific beta-1-glycoprotein 11)
- PSG3 (pregnancy specific beta-1-glycoprotein 3)
- SLC45A4 (solute carrier family 45 member 4)
- STK17A (serine/threonine kinase 17a)
- TNFAIP3 (TNF alpha induced protein 3)
- TRIQK (triple QxxK/R motif containing)
- ZFAND4 (zinc finger AN1-type containing 4)
- ZKSCAN5 (zinc finger with KRAB and SCAN domains 5)
- ZNF264 (zinc finger protein 264)
- ZNF439 (zinc finger protein 439)
- ZNHIT3 (zinc finger HIT-type containing 3)

Weak evidence from PAR-CLIP, PMID 22291592 (2):
MTR, XBP1P1

Weak evidence from PAR-CLIP, PMID 23446348 (10):
BTBD19 CPEB4 H2AC14 HNRNPF IFNGR1 PHIP PPIG RPP14 TXNIP VAV3

Weak evidence from PAR-CLIP, PMID 23592263 (9):
- CLN8 (CLN8 transmembrane ER and ERGIC protein)
- RNF144B (ring finger protein 144B)
- ADPRHL1 (ADP-ribosylhydrolase like 1)
- DDN (dendrin)
- LRRC58 (leucine rich repeat containing 58)
- RXRB (retinoid X receptor beta)
- PHF13 (PHD finger protein 13)
- DYNLL1 (dynein light chain LC8-type 1)
- RAD23B (RAD23 nucleotide excision repair protein B)

Weak evidence from PAR-CLIP, PMID 24398324 (7):
CAMSAP2, FNDC3A, GPR137C, MAPK1, SMAD7, SMCR8, ZCCHC3

Weak evidence from PAR-CLIP, PMID 26701625 (4):
- CPSF7 (cleavage and polyadenylation specific factor 7)
- SLC25A23 (solute carrier family 25 member 23)
- DMTN (dematin actin binding protein)
- LARP1 (La ribonucleoprotein 1, translational regulator)

Weak evidence from PAR-CLIP, PMID 27292025 (7):
HCCS HCFC1 PCGF3 SACK1F TMEM44 ZBTB34 ZNF18
